# (-)-menthol
Type: natural product, approved drug

Targets:
1. TRPA1 [TRPA1] (activator, partial agonist, non-selective; pEC50 4.0-4.5; human; Menthol is also active at the mouse TRPA1, but becomes inhibitory at >100µM; PMID 18815250, 17855602)
2. TRPA1 [Trpa1] (gating inhibitor, antagonist; pIC50 4.2; mouse; PMID 16829128)
3. TRPM8 [TRPM8] (activator; pEC50 4.6; human; inhibited by intracellular Ca2+; PMID 15306801)
4. TRPM8 [Trpm8] (activator, partial agonist; pEC50 4.1-4.2; rat; PMID 11882888)
5. TRPM8 [Trpm8] (activator, partial agonist; pEC50 4.0-5.4; mouse; PMID 15190109, 14757700)
6. TRPV3 [Trpv3] (activator, activation, non-selective; pEC50 1.7; mouse; PMID 16829128)